N-(7'-carboxy-7'-demethylgeranyl)-L-glutamate (cpd39424) in ModelSEED biochemistry

formula C15H21NO6, charge -2; SMILES C/C(=C\C[NH2+][C@@H](CCC(=O)[O-])C(=O)[O-])CC/C=C(\C)C(=O)[O-]; InChIKey GLOMHRXTBJVWKY-UIZYFNENSA-L

Synonyms: 7'-carboxy-L-NGG

MetaCyc CPD-22489; ChEBI 172366

Formed in:
- O2 + N-(8'-oxogeranyl)-L-glutamate + reduced [NADPH--hemoprotein reductase] <=> H2O + 2 H+ + N-(7'-carboxy-7'-demethylgeranyl)-L-glutamate + oxidized [NADPH--hemoprotein reductase] (rxn56478)
- 3 O2 + 3 Reduced flavin + N-geranyl-L-glutamate <=> 4 H2O + 4 H+ + 3 Flavin + N-(7'-carboxy-7'-demethylgeranyl)-L-glutamate (rxn58846)
- O2 + Reduced flavin + N-(8'-oxogeranyl)-L-glutamate <=> H2O + 2 H+ + Flavin + N-(7'-carboxy-7'-demethylgeranyl)-L-glutamate (rxn60511)
Consumed in:
- O2 + 2-Oxoglutarate + N-(7'-carboxy-7'-demethylgeranyl)-L-glutamate => H2O + CO2 + Succinate + Isodomoic acid A (rxn56479)